Compound: 3''-Deamino-3''-hydroxykanamycin B
KEGG compound C21254
Also called: Nebramycin factor 3

Properties:
* Formula: C18H36N4O11
* Exact mass: 484.2381
* Mol weight: 484.50

Reactions:
* UDP-glucose + Neamine <=> UDP + 3''-Deamino-3''-hydroxykanamycin B (R11272, EC 2.4.1.301)

Pathways:
* Neomycin, kanamycin and gentamicin biosynthesis (map00524)

Cross-references:
* CAS: 31077-70-0
* PubChem: 315661353
* PDB-CCD: CK0[PDBj]
